Glycosaminoglycan Biosynthesis (MetaCyc pathway class)

ModelSEED biochemistry holds 35 reactions in this class.

Broader classes: Polysaccharide Biosynthesis; Glycan Biosynthesis; Glycan Pathways; Carbohydrate Biosynthesis

Pathways whose reactions all fall in this class (8):
- chondroitin biosynthesis (5 reactions)
- chondroitin sulfate biosynthesis (17 reactions)
- chondroitin sulfate biosynthesis (late stages) (5 reactions)
- dermatan sulfate biosynthesis (17 reactions)
- dermatan sulfate biosynthesis (late stages) (4 reactions)
- glycosaminoglycan-protein linkage region biosynthesis (8 reactions)
- heparan sulfate biosynthesis (22 reactions)
- heparan sulfate biosynthesis (late stages) (14 reactions)